FER (FER tyrosine kinase)
Homo sapiens, CollecTRI2

Regulator class: candidate transcription cofactor
Content: signed links from curated resources and from text mining of abstracts (ExTRI2); counts in brackets are statements of an increase or a decrease

Activated targets (14):
- CTNNB1 (catenin beta 1): ExTRI2; PMID 21423209, 9742093
- MET (MET proto-oncogene, receptor tyrosine kinase): ExTRI2; PMID 29099290, 29920310
- AKT1 (AKT serine/threonine kinase 1): ExTRI2; PMID 35550247
- PECAM1 (platelet and endothelial cell adhesion molecule 1): ExTRI2; PMID 16731527, 12972546
- AR (androgen receptor): ExTRI2; PMID 23906537
- SRC (SRC proto-oncogene, non-receptor tyrosine kinase): ExTRI2; PMID 25867068
- CAMK2G (calcium/calmodulin dependent protein kinase II gamma): ExTRI2; PMID 35439527
- VEGFA (vascular endothelial growth factor A): ExTRI2 (2 up, 0 down); PMID 15567065
- IGF1R (insulin like growth factor 1 receptor): ExTRI2 (3 up, 0 down); PMID 29540831
- SLTM (SAFB like transcription modulator): ExTRI2 (2 up, 0 down); PMID 29099290, 27401557, 29920310
- CD69 (CD69 molecule): ExTRI2; PMID 30217447
- MMP2 (matrix metallopeptidase 2): ExTRI2; PMID 31404611
- CTTN (cortactin): ExTRI2; PMID 9722593
- STAT3 (signal transducer and activator of transcription 3): ExTRI2 (3 up, 0 down); PMID 19147545, 23589302, 12738762, 23906537

Repressed targets (13):
- ATM (ATM serine/threonine kinase): ExTRI2 (0 up, 4 down); PMID 22434045
- CASP3 (caspase 3): ExTRI2; PMID 31059042, 38017327
- CDH1 (cadherin 1): ExTRI2 (1 up, 1 down); PMID 28554844, 9742093
- ERBB2 (erb-b2 receptor tyrosine kinase 2): ExTRI2; PMID 25347743
- FZD1 (frizzled class receptor 1): ExTRI2; PMID 25391905
- GPX4 (glutathione peroxidase 4): ExTRI2; PMID 32770451
- LRP6 (LDL receptor related protein 6): ExTRI2 (1 up, 1 down); PMID 25391905
- NPY4R (neuropeptide Y receptor Y4): ExTRI2; PMID 16732323
- PPP1CA (protein phosphatase 1 catalytic subunit alpha): ExTRI2; PMID 16732323
- PSIP1 (PC4 and SRSF1 interacting protein 1): ExTRI2; PMID 28554844
- RB1 (RB transcriptional corepressor 1): ExTRI2; PMID 16732323
- TP53 (tumor protein p53): ExTRI2 (1 up, 4 down); PMID 22434045
- TP63 (tumor protein p63): ExTRI2; PMID 28554844

Targets with no sign in the literature, given a positive sign by the database's default rules (15):
- NPEPPS (aminopeptidase puromycin sensitive): ExTRI2; PMID 23906537
- IL1B (interleukin 1 beta): ExTRI2; PMID 29907877
- ESR1 (estrogen receptor 1): ExTRI2; PMID 29719770
- ADIPOQ (adiponectin, C1Q and collagen domain containing): ExTRI2; PMID 22449616
- IRS4 (insulin receptor substrate 4): ExTRI2; PMID 35550247
- GAB1 (GRB2 associated binding protein 1): ExTRI2; PMID 27401557
- NFE2L2 (NFE2 like bZIP transcription factor 2): ExTRI2; PMID 29907877
- CXCL3 (C-X-C motif chemokine ligand 3): ExTRI2; PMID 29907877
- TNF (tumor necrosis factor): ExTRI2; PMID 29907877
- BCL2 (BCL2 apoptosis regulator): ExTRI2; PMID 31059042
- TRIP10 (thyroid hormone receptor interactor 10): ExTRI2; PMID 22745576
- MAPK8 (mitogen-activated protein kinase 8): ExTRI2; PMID 31264309
- DCTN2 (dynactin subunit 2): ExTRI2; PMID 35385742
- TMF1 (TATA element modulatory factor 1): ExTRI2; PMID 29545370, 9742951
- NLRP3 (NLR family pyrin domain containing 3): ExTRI2; PMID 29907877
